Organism: Salmonella paratyphi A (strain ATCC 9150 / SARB42)

Sub-pathway: L-valine from pyruvate
Step 2 of 4: Ketol-acid reductoisomerase (NADP(+)), gene ilvC (SPA3748), UniProt Q5PJZ5, EC 1.1.1.86
  (2R)-2,3-dihydroxy-3-methylbutanoate + NADP(+) = (2S)-2-acetolactate + NADPH + H(+) [RHEA:22068]
  (2R,3R)-2,3-dihydroxy-3-methylpentanoate + NADP(+) = (S)-2-ethyl-2-hydroxy-3-oxobutanoate + NADPH + H(+) [RHEA:13493]
  Cofactors: Mg(2+)
  Evidence for the pathway: by sequence model
Step 3 of 4: Dihydroxy-acid dehydratase, gene ilvD (SPA3743), UniProt Q5PK00, EC 4.2.1.9
  (2R)-2,3-dihydroxy-3-methylbutanoate => 3-methyl-2-oxobutanoate + H2O [RHEA:24809]
  (2R,3R)-2,3-dihydroxy-3-methylpentanoate => (S)-3-methyl-2-oxopentanoate + H2O [RHEA:27694]
  Cofactors: [2Fe-2S] cluster, Mg(2+)
  Function: Functions in the biosynthesis of branched-chain amino acids. Catalyzes the dehydration of (2R,3R)-2,3-dihydroxy-3-methylpentanoate (2,3-dihydroxy-3-methylvalerate) into 2-oxo-3-methylpentanoate (2-oxo-3-methylvalerate) and of (2R)-2,3-dihydroxy-3-methylbutanoate (2,3-dihydroxyisovalerate) into 2-oxo-3-methylbutanoate (2-oxoisovalerate), the penultimate precursor to L-isoleucine and L-valine, respectively.
  Evidence for the pathway: by sequence model

Pathway: L-valine biosynthesis (amino-acid biosynthesis) in Salmonella paratyphi A (strain ATCC 9150 / SARB42).
